Thyroxine
Aquarana catesbeiana, Comparative Toxicogenomics Database, MeSH D013974

Interactions in context:
- [bisphenol A co-treated with Thyroxine] inhibits the reaction [CRH protein results in increased secretion of TSHB protein] (PMID 17959175)
- Thyroxine inhibits the reaction [CRH protein results in increased secretion of TSHB protein] (PMID 17959175)
